Complex: IQGAP1-NLRC3 complex
Species: Homo sapiens
Database: CORUM
Description: NLRC3 negatively regulates the type I IFN pathway by inhibiting subcellular redistribution and effective signaling of STING. IQGAP1 associates with NLRC3 and can disrupt the NLRC3–STING interaction in the cytosol of human epithelial cells.
Functions: cytoplasm; positive regulation of type I interferon production; defense response to virus
Cell line: HEK293T cells
Purification: anti tag coimmunoprecipitation
Reference: PMID 28864474

Subunits (2):
- IQGAP1 (IQ motif containing GTPase activating protein 1): Ras GTPase-activating-like protein IQGAP1
- NLRC3 (NLR family CARD domain containing 3): NLR family CARD domain-containing protein 3
